Transcription factor: Zfp143 (zinc finger protein 143)
Species: Mus musculus
Database: TRRUST v2
Content: regulatory links found by sentence-based text mining and checked by hand

Activated targets (1):
- Nanog (Nanog homeobox): PMID 18687992

Targets, direction not stated (1):
- Tcp1 (t-complex protein 1): PMID 10893243
